Signaling by NTRKs

Organism: Homo sapiens
Source: Reactome R-HSA-166520; GO: neurotrophin TRK receptor signaling pathway (GO:0048011)

Neurotrophins (NGF, BDNF, NTF3 and NTF4) play pivotal roles in survival, differentiation, and plasticity of neurons in the peripheral and central nervous system. They are produced, and secreted in minute amounts, by a variety of tissues. They signal through two types of receptors: NTRK (TRK) tyrosine kinase receptors (TRKA, TRKB, TRKC), which differ in their preferred neurotrophin ligand, and p75NTR death receptor, which interacts with all neurotrophins. Besides the nervous system, TRK receptors and p75NTR are expressed in a variety of other tissues. For review, please refer to Bibel and Barde 2000, Poo 2001, Lu et al. 2005, Skaper 2012, Park and Poo 2013.
NTRK receptors, NTRK1 (TRKA), NTRK2 (TRKB) and NTRK3 (TRKC) are receptor tyrosine kinases activated by ligand binding to their extracellular domain. Ligand binding induces receptor dimerization, followed by trans-autophosphorylation of dimerized receptors on conserved tyrosine residues in the cytoplasmic region. Phosphorylated tyrosines in the intracellular domain of the receptor serve as docking sites for adapter proteins, triggering downstream signaling cascades.
NTRK1 (TRKA) is the receptor for the nerve growth factor (NGF). NGF is primarily secreted by tissues that are innervated by sensory and sympathetic neurons. NTRK1 signaling promotes growth and survival of neurons during embryonic development and maintenance of neuronal cell integrity in adulthood (reviewed by Marlin and Li 2015).
Brain-derived neurotrophic factor (BDNF) and neurotrophin-4 (NTF4, also known as NT-4) are two high affinity ligands for NTRK2 (TRKB). Neurotrophin-3 (NTF3, also known as NT-3) binds to NTRK2 with low affinity and may not be a physiologically relevant ligand. Nerve growth factor (NGF), a high affinity ligand for NTRK1, does not interact with NTRK2. NTRK2 signaling is implicated in neuronal development in both the peripheral (PNS) and central nervous system (CNS) and may play a role in long-term potentiation (LTP) and learning (reviewed by Minichiello 2009). NTRK2 may modify neuronal excitability and synaptic transmission by directly phosphorylating voltage gated channels (Rogalski et al. 2000).
NTF3 (NT-3) is the ligand for NTRK3 (TRKC). Signaling downstream of activated NTRK3, regulates cell survival, proliferation and motility. In the absence of its ligand, NTRK3 functions as a dependence receptor and triggers BAX and CASP9-dependent cell death (Tauszig-Delamasure et al. 2007, Ichim et al. 2013).
PMID: 25619719, 17686986, 24034695, 12671646, 11253356, 22367796, 11114882, 12787574, 16062169, 19927149, 23254191, 10833508

Parent pathway: Signaling by Receptor Tyrosine Kinases
Contains the pathways:
- Expression and Processing of Neurotrophins
- Signaling by NTRK1 (TRKA)
- Signaling by NTRK2 (TRKB)
- Signaling by NTRK3 (TRKC)

Genes (sub-pathways included) (134): ADCYAP1, ADCYAP1R1, ADORA2A, AP2A1, AP2A2, AP2B1, AP2M1, AP2S1, ARC, ASCL1, ATF1, ATF2, BAX, BDNF, BRAF, CDK5, CDK5R1, CDK5R2, CHD4, CLTA, CLTC, CREB1, CRK, CRKL, DNAL4, DNM1, DNM2, DNM3, DOCK3, DUSP3, DUSP4, DUSP6, DUSP7, EGR1, EGR2, EGR3, EGR4, ELK1, EP300, F3, FOS, FOSB, FOSL1, FRS2, FRS3, FURIN, FYN, GAB1, GRB2, GRIN2B, HRAS, ID1, ID2, ID3, ID4, IRS1, IRS2, JUNB, JUND, KIDINS220, KRAS, LYL1, MAP2K1, MAP2K2, MAP2K5, MAPK1, MAPK11, MAPK12, MAPK13, MAPK14, MAPK3, MAPK7, MAPKAPK2, MAPKAPK3, MEF2A, MEF2C, MEF2D, NAB1, NAB2, NELFB, NGF, NRAS, NTF3, NTF4, NTRK1, NTRK2, NTRK3, PCSK5, PCSK6, PIK3CA, PIK3CB, PIK3R1, PIK3R2, PLCG1, PPP2CA, PPP2CB, PPP2R1A, PPP2R1B, PPP2R5D, PTPN11, PTPRO, PTPRS, RAC1, RALA, RALB, RALGDS, RAP1A, RAPGEF1, REST, RHOA, RIT1, RIT2, RPS6KA1, RPS6KA2, RPS6KA3, RPS6KA5, RRAD, SGK1, SH3GL2, SH3GL3, SHC1, SHC2, SHC3, SOS1, SRC, SRF, STAT3, TCF12, TIAM1, TPH1, TRIB1, VGF, VRK3, YWHAB